TCAF2 (Homo sapiens): relations recorded in Comparative Toxicogenomics Database

TCAF2 is affected by (+)-catechin [PMID 24763279]; (-)-epigallocatechin 3-gallate [PMID 22079256, 31195006]; 2,4-dibromophenyl 2,4,6-tribromophenyl ether [PMID 31675489]; 3,3',5,5'-tetrabromobisphenol A [PMID 31675489]; 4,4'-sulfonyldiphenol [PMID 27685785]; BKM120 [PMID 36139627]; N-Nitrosopyrrolidine [PMID 32234424]; aflatoxin B1 [PMID 32234424]; aristolochic acid A [PMID 33212167]; benzo[a]pyrene [PMID 27901495]; bis(2-ethylhexyl) phthalate [PMID 31163220]; bisphenol A [PMID 36232920]; butanal [PMID 26079696]; crocidolite asbestos [PMID 29523930]; decabromodiphenyl ether [PMID 31675489]; disodium selenite [PMID 18175754]; maleic acid [PMID 28392987]; paracetamol [PMID 22230336, 29067470, 33387578]; potassium chromate [PMID 22079256]; silicon dioxide [PMID 25895662]; sotorasib [PMID 36139627]; trametinib [PMID 36139627]; valproic acid [PMID 29154799].